MNXR166167: reaction in the MetaNetX namespace

Reaction: N(6)-methyl-L-lysyl(36)-[histone H3] + formaldehyde + CO2 + succinate = N(6),N(6)-dimethyl-L-lysyl(36)-[histone H3] + 2-oxoglutarate + O2
Not balanced or not checked.
Compounds:
- N(6)-methyl-L-lysyl(36)-[histone H3] (MNXM1091315; rheaG:9786)
- formaldehyde (MNXM1364673; chebi:16842), CH2O, charge 0, SMILES [H]C([H])=O
- CO2 (MNXM13; chebi:16526), CO2, charge 0, SMILES O=C=O
- succinate (MNXM25; chebi:30031), C4H4O4, charge -2, SMILES O=C([O-])CCC(=O)[O-]
- N(6),N(6)-dimethyl-L-lysyl(36)-[histone H3] (MNXM1091316; rheaG:9787)
- 2-oxoglutarate (MNXM1368744; chebi:16810), C5H4O5, charge -2, SMILES O=C([O-])CCC(=O)C(=O)[O-]
- O2 (MNXM735438; chebi:15379), O2, charge 0, SMILES O=O

The same reaction in each source database:
- Rhea 21788: N(6),N(6)-dimethyl-L-lysyl(36)-[histone H3] + 2-oxoglutarate + O2 = N(6)-methyl-L-lysyl(36)-[histone H3] + formaldehyde + succinate + CO2
